# RUNX1-CBF-beta-DNA complex

Organism: Homo sapiens
Source: CORUM
Purification: x-ray crystallography
Reference: PMID 11276260

The heterodimeric complex between AML1 and CBF beta has an essential role in the ontogeny of definitive hematopoiesis and is the most frequent target for chromosomal rearrangements in human acute leukemias.

Subunits (2):
- CBFB (core-binding factor subunit beta): Core-binding factor subunit beta
- RUNX1 (RUNX family transcription factor 1): Runt-related transcription factor 1

Functions: DNA binding; regulation of DNA-templated transcription; regulation of RNA biosynthetic process
Disease: The complex is involved in acute leukemias.
